POTEJ (Homo sapiens): relations recorded in Comparative Toxicogenomics Database

POTEJ is affected by beauvericin [PMID 32407736]; bisphenol A [PMID 31715268]; dioxygen [PMID 26516004]; doxorubicin [PMID 29803840]; enniatin [PMID 32407736].